One subsystem of iAM_Pk459, a genome-scale metabolic model of Plasmodium knowlesi strain H: 18 reactions and 23 genes.
The model file names no subsystems; reactions are grouped by the subsystem or pathway that their identifiers have in BiGG, VMH, KEGG or MetaCyc, so a group may be only a fragment of its pathway.

reaction | equation | compartment | EC | gene rule | PMID
Diphosphoglycerate phosphatase | 2 3 Disphospho D glycerate + H2O -> 3-Phospho-D-glycerate + Phosphate | cytosol | - | PKNH_0505100 | -
Phosphoglycerate kinase | 3-Phospho-D-glycerate + ATP <-> 3-Phospho-D-glyceroyl phosphate + ADP | cytosol | 2.7.2.3 | PKNH_0720500 | -
Glyceraldehyde-3-phosphate dehydrogenase | Glyceraldehyde 3-phosphate + NAD+ + Phosphate <-> 3-Phospho-D-glyceroyl phosphate + H+ + NADH | cytosol | 1.2.1.12, 1.2.1.59 | PKNH_1218700 | -
Acylphosphatase | 3-Phospho-D-glyceroyl phosphate + H2O -> 3-Phospho-D-glycerate + H+ + Phosphate | cytosol | 3.6.1.7 | PKNH_0909200 | -
Phosphoglycerate mutase | D-Glycerate 2-phosphate <-> 3-Phospho-D-glycerate | cytosol | 5.4.2.1, 5.4.2.11, 5.4.2.12 | PKNH_0505100 or PKNH_0917800 | -
Enolase | D-Glycerate 2-phosphate <-> H2O + Phosphoenolpyruvate | cytosol | 4.2.1.11 | PKNH_0816200 | -
Pyruvate kinase | ADP + H+ + Phosphoenolpyruvate -> ATP + Pyruvate | cytosol | 2.7.1.40 | PKNH_1123000 | -
L-lactate dehydrogenase | L-Lactate + NAD+ <-> H+ + NADH + Pyruvate | cytosol | 1.1.1.27 | PKNH_1203600 or (PKNH_1131900 or PKNH_1203900) | -
Pyruvate dehydrogenase | CoA + NAD+ + Pyruvate -> Acetyl-CoA + CO2 + NADH | mitochondria | 1.8.1.4, 1.2.1.51, 1.2.4.1, 2.3.1.12 | PKNH_1029000 and PKNH_1451700 and PKNH_0839400 and PKNH_1413300 | -
Glycerol-3-phosphate dehydrogenase (FAD), mitochondrial | FAD [mitochondria] + Glycerol 3-phosphate [cytosol] -> Dihydroxyacetone phosphate [cytosol] + FADH2 [mitochondria] | several | 1.1.99.5 | PKNH_0836300 | -
Fructose-bisphosphate aldolase | D-Fructose 1,6-bisphosphate <-> Dihydroxyacetone phosphate + Glyceraldehyde 3-phosphate | cytosol | 4.1.2.13 | PKNH_1237500 | -
Triose-phosphate isomerase | Dihydroxyacetone phosphate <-> Glyceraldehyde 3-phosphate | cytosol | 5.3.1.1 | PKNH_1242400 or PKNH_0822700 | -
Glucose 6 phosphate isomerase | Beta D glucose 6 phosphate <-> D-Fructose 6-phosphate | cytosol | 5.3.1.9 | PKNH_0422600 | -
Phosphofructokinase | ATP + D-Fructose 6-phosphate -> ADP + D-Fructose 1,6-bisphosphate + H+ | cytosol | 2.7.1.11 | PKNH_0926400 or PKNH_0713400 | -
Fructose-bisphosphatase | D-Fructose 1,6-bisphosphate + H2O -> D-Fructose 6-phosphate + Phosphate | cytosol | 3.1.3.11 | PKNH_0505100 | -
Glucose-6-phosphate isomerase | D-Glucose 6-phosphate <-> D-Fructose 6-phosphate | cytosol | 5.3.1.9 | PKNH_0422600 | -
Hexokinase (D-glucose:ATP) | ATP + D-Glucose -> ADP + D-Glucose 6-phosphate + H+ | cytosol | 2.7.1.1, 2.7.1.2 | PKNH_1126200 | -
Glucose-6-phosphate phosphatase | D-Glucose 6-phosphate + H2O -> D-Glucose + Phosphate | cytosol | 3.1.3.9, 3.1.3.58 | PKNH_1424000 | -

Genes: PKNH_0505100, PKNH_0816200, PKNH_1237500, PKNH_1126200, PKNH_1123000, PKNH_1029000, PKNH_1451700, PKNH_0839400, PKNH_1413300, PKNH_0836300, PKNH_0422600, PKNH_1424000, PKNH_1218700, PKNH_1203600, PKNH_1131900, PKNH_1203900, PKNH_0926400, PKNH_0713400, PKNH_0720500, PKNH_0917800, PKNH_1242400, PKNH_0822700, PKNH_0909200

Subsystem: Glycolysis / Gluconeogenesis